Organism: Bacillus subtilis 168
Source: SubtiWiki

Genes in order:
1. liaI (BSU_33130): membrane anchor for LiaH
2. liaH (BSU_33120): accessory subunit of the TatAY-TatCY protein secretion complex

Activated by: liaR
Sigma factor: sigA

Operon: liaI to liaH operon
